Reaction: CMP + a ganglioside GP1c (d18:1(4E)) = CMP-N-acetyl-beta-neuraminate + a ganglioside GQ1c (d18:1(4E))
Not balanced or not checked.

The same reaction in each source database:
- MetaCyc: CMP-N-acetyl-beta-neuraminate + a ganglioside GQ1c => a ganglioside GP1c + CMP + H+
- Rhea: a ganglioside GQ1c (d18:1(4E)) + CMP-N-acetyl-beta-neuraminate = a ganglioside GP1c (d18:1(4E)) + CMP + H(+)
- ModelSEED: CMP-N-acetylneuraminate + Ganglioside-GQ1c = CMP + H+ + Ganglioside-GP1c

Names: alpha-N-acetylneuraminate alpha-2,8-sialyltransferase
EC numbers: 2.4.3.8 (alpha-N-acetylneuraminate alpha-2,8-sialyltransferase)
Source identifiers: MetaCyc RXN-18297, Rhea 47592, ModelSEED rxn43528
MetaNetX MNXR121577
